Ortholog: CarD family transcriptional regulator, regulator of rRNA transcription
KEGG ortholog K07736
Symbol: carD

Functional classification
  KEGG Orthology (KO) > Brite Hierarchies > Protein families: genetic information processing > Transcription factors
  Transcription factors > Prokaryotic type > Other transcription factors > Others

Genes in model organisms
  Bacillus subtilis subsp. subtilis 168: ydeB
  Mycobacterium tuberculosis H37Rv: Rv3583c

Cross-references
  COG: COG1329

References
  Stallings CL et al. CarD is an essential regulator of rRNA transcription required for Mycobacterium tuberculosis persistence. Cell 138:146-59 (2009) PMID:19596241
